EC 5.3.1.4: L-arabinose isomerase (BRENDA) (part 1 of 7)
Reaction: L-arabinose = L-ribulose
Class: Isomerases > Intramolecular oxidoreductases > Interconverting aldoses and ketoses, and related compounds
Synonyms: AI, AraA, arabinose isomerase, D-galactose isomerase, ECAI, gali 152, gali 153, GSAI, GSAI 152, GSAI 153, Isomerase, L-arabinose, L-AI, L-AI NC8, L-AI US100, L-arabinose aldose-ketose-isomerase, L-arabinose isomerase, L-arabinose isomerase 1, L-arabinose isomerase 2, L-arabinose ketol-isomerase, pL151, TNAI
BRENDA pathways: degradation of hexoses; degradation of pentoses
KEGG pathways: Fructose and mannose metabolism; Microbial metabolism in diverse environments; Pentose and glucuronate interconversions
MetaCyc pathways: L-arabinose degradation I; L-fucose degradation I

Protein in Geobacillus stearothermophilus: studied in [Kim 2004, Lee 2005b, Rhimi 2011, Cheng 2010b, Lee 2014, Hong 2011]; araA (Q9S467) [Rhimi 2006, Kim 2006, Rhimi 2007, Rhimi 2009]; recombinant enzyme, expressed in Escherichia coli [Jung 2005]; araA (Q9S467) (Geobacillus stearothermophilus) [Oh 2006b]; araA (Q9S467) (i.e. Geobacillus stearothermophilus) [Cheon 2009]
Natural substrates and products in Geobacillus stearothermophilus: D-galactose -> D-tagatose [Kim 2004, Rhimi 2006, Jung 2005]; D-galactose -> D-tagatose (at elevated temperatures in the presence of divalent metal ions) [Lee 2005b]; L-arabinose -> L-ribulose [Lee 2005b, Rhimi 2006, Rhimi 2009, Cheon 2009, Lee 2014, Hong 2011]
Substrates and products in Geobacillus stearothermophilus: D-galactose -> D-tagatose [Kim 2006, Rhimi 2007, Oh 2006b, Rhimi 2009, Cheon 2009, Rhimi 2011]; L-arabinose -> L-ribulose (other aldoses like D-fucose, D-ribose, D-allose, D-mannose and D-xylose are poor substrates for the wild type and the mutated enzymes) [Kim 2006]; L-arabinose -> L-ribulose [Rhimi 2007, Oh 2006b, Cheng 2010b]; L-Fucose -> L-Fuculose (only F279 mutant) [Rhimi 2007]; D-galactose -> D-tagatose (the bioconversion yield of D-galactose to D-tagatose by the purified enzyme after 12 h at 65°C reaches 36%) [Cheng 2010b]
Metals and ions in Geobacillus stearothermophilus: Ca2+ (serves as catalyst) [Kim 2004]; Co2+ (60% activation compared to Mn2+) [Lee 2005b]; Mg2+ (50% activation compared to Mn2+) [Lee 2005b]; Mn2+ (strong activator, approximately 0.06 eqiuvalents of Mn2+/subunit) [Lee 2005b]; Co2+ (increase in activity at 80°C only, no effect at 65°C) [Rhimi 2006]; Mn2+ (increase in activity at 80°C only, no effect at 65°C) [Rhimi 2006]; activity and thermostability are totally independent of metallic ions up to 65°C, above 65°C, the enzyme's activity is also independent of metallic ions of its activity, but its thermostability is improved in the presence of only 0.2 mM Co2+ and 1 mM Mn2+ [Rhimi 2006]; Ca2+, Ni2+, Zn2+, Mg2+, Fe2+, Cu2+ show no effect [Rhimi 2006]; Mn2+ (enhances activity) [Jung 2005]; Ba2+ (activating) [Kim 2006]; Ca2+ (activating) [Kim 2006]; Co2+ (activating, highest activity of the mutated enzyme at 1.0 mM) [Kim 2006]; Cu2+ (inhibitory) [Kim 2006]; Fe2+ (activating) [Kim 2006]; Mg2+ (activating) [Kim 2006]; Mn2+ (activating, highest activity of the wild type enzyme at 1.0 mM) [Kim 2006]; Mo2+ (activating) [Kim 2006]; Zn2+ (inhibitory) [Kim 2006]; Mn2+ (is closely bound to the protein even after treatment with EDTA) [Rhimi 2007]; Fe2+ (106% relative activity at 1 mM) [Cheng 2010b]; Mn2+ (404% relative activity at 1 mM, the enzyme has an absolute requirement for the divalent metal ion Mn2+ for both catalytic activity and thermostability) [Cheng 2010b]; Mn2+ (about 2fold increase in activity at 1 mM Mn2+) [Lee 2014]; not significantly stimulated by Mg2+ [Lee 2014]; Mn2+ (the enzyme is not metal-dependent for catalytic activity but Mn2+ significantly enhances the activity of its apo enzyme and increases thermostability) [Hong 2011]
Inhibitors (-) in Geobacillus stearothermophilus: Cu2+ [Rhimi 2006, Kim 2006]; Dulcitol (weak inhibitor) [Kim 2006]; erythritol (weak inhibitor) [Kim 2006]; L-arabitol (strong inhibitory) [Kim 2006]; ribitol (strong inhibitory) [Kim 2006]; xylitol (weak inhibitor) [Kim 2006]; Zn2+ [Kim 2006]; Ba2+ (6% residual activity at 1 mM) [Cheng 2010b]; Ca2+ (complete inhibition at 1 mM) [Cheng 2010b]; Co2+ (90% residual activity at 1 mM) [Cheng 2010b]; Cu2+ (53% residual activity at 1 mM) [Cheng 2010b]; EDTA (22% residual activity at 1 mM) [Cheng 2010b]; Mg2+ (90% residual activity at 1 mM) [Cheng 2010b]; Zn2+ (61% residual activity at 1 mM) [Cheng 2010b]
KM in Geobacillus stearothermophilus: 63 mM for L-arabinose [Lee 2005b]; 117 mM for D-galactose [Lee 2005b]; 28.57 mM for L-arabinose [Rhimi 2006]; 57 mM for D-galactose [Rhimi 2006]; 67 mM for L-arabinose (wild type enzyme) [Kim 2006]; 100 mM for L-arabinose (mutated enzyme) [Kim 2006]; 145 mM for D-galactose (wild type enzyme) [Kim 2006]; 578 mM for D-galactose (mutated enzyme) [Kim 2006]; 28.42 mM for L-arabinose (wild type) [Rhimi 2007]; 29.3 mM for L-arabinose (D308A mutant) [Rhimi 2007]; 30.1 mM for L-arabinose (E351A mutant) [Rhimi 2007]; 30.4 mM for L-arabinose (H446A mutant) [Rhimi 2007]; 30.6 mM for L-arabinose (F329A mutant) [Rhimi 2007]; 79.7 mM for L-arabinose (F279Q mutant) [Rhimi 2007]; 173.6 mM for L-fucose (F279Q mutant) [Rhimi 2007]; 77 mM for L-arabinose (pH 8.0, 60°C, recombinant enzyme expressed in Bacillus subtilis) [Cheon 2009]; 100 mM for L-arabinose (pH 8.0, 60°C, recombinant enzyme expressed in Escherichia coli) [Cheon 2009]; 279 mM for D-galactose (pH 8.0, 60°C, recombinant enzyme expressed in Bacillus subtilis) [Cheon 2009]; 578 mM for D-galactose (pH 8.0, 60°C, recombinant enzyme expressed in Escherichia coli) [Cheon 2009]; 42.7 mM for L-arabinose (mutant enzyme D118V, at pH 7.5 and 70°C) [Lee 2014]; 57.9 mM for L-arabinose (wild type enzyme, at pH 7.5 and 70°C) [Lee 2014]; 80 mM for L-arabinose (mutant enzyme N460L, at pH 7.5 and 70°C) [Lee 2014]; 100 mM for L-arabinose (mutant enzyme D333V, at pH 7.5 and 70°C) [Lee 2014]; 119.3 mM for L-arabinose (mutant enzyme D195V, at pH 7.5 and 70°C) [Lee 2014]; 147.1 mM for L-arabinose (mutant enzyme E261L, at pH 7.5 and 70°C) [Lee 2014]; 18.6 mM for L-arabinose (in the presence of 0.8 mM Mn2+, at pH 7.5 and 60°C) [Hong 2011]; 22.6 mM for L-arabinose (in the presence of 0.6 mM Mn2+, at pH 7.5 and 60°C) [Hong 2011]; 28 mM for L-arabinose (in the presence of 0.4 mM Mn2+, at pH 7.5 and 60°C) [Hong 2011]; 39 mM for L-arabinose (in the presence of 0.2 mM Mn2+, at pH 7.5 and 60°C) [Hong 2011]; 61 mM for L-arabinose (in the presence of 0.1 mM Mn2+, at pH 7.5 and 60°C) [Hong 2011]
kcat in Geobacillus stearothermophilus: 8.4 s-1 for D-galactose [Lee 2005b]; 34.1 s-1 for L-arabinose [Lee 2005b]; 20.18 s-1 for D-galactose (pH 8.0, 60°C, recombinant enzyme expressed in Escherichia coli) [Cheon 2009]; 53.08 s-1 for D-galactose (pH 8.0, 60°C, recombinant enzyme expressed in Bacillus subtilis) [Cheon 2009]; 75.25 s-1 for L-arabinose (pH 8.0, 60°C, recombinant enzyme expressed in Bacillus subtilis) [Cheon 2009]; 107.9 s-1 for L-arabinose (pH 8.0, 60°C, recombinant enzyme expressed in Escherichia coli) [Cheon 2009]; 11.2 s-1 for L-arabinose (mutant enzyme E261L, at pH 7.5 and 70°C) [Lee 2014]; 11.9 s-1 for L-arabinose (mutant enzyme D118V, at pH 7.5 and 70°C) [Lee 2014]; 14.2 s-1 for L-arabinose (mutant enzyme D195V, at pH 7.5 and 70°C) [Lee 2014]; 14.9 s-1 for L-arabinose (mutant enzyme D333V, at pH 7.5 and 70°C) [Lee 2014]; 27.8 s-1 for L-arabinose (mutant enzyme N460L, at pH 7.5 and 70°C) [Lee 2014]; 33.8 s-1 for L-arabinose (wild type enzyme, at pH 7.5 and 70°C) [Lee 2014]
kcat/KM in Geobacillus stearothermophilus: 0.08 mM-1 s-1 for L-arabinose (mutant enzyme E261L, at pH 7.5 and 70°C) [Lee 2014]; 0.12 mM-1 s-1 for L-arabinose (mutant enzyme D195V, at pH 7.5 and 70°C) [Lee 2014]; 0.15 mM-1 s-1 for L-arabinose (mutant enzyme D333V, at pH 7.5 and 70°C) [Lee 2014]; 0.28 mM-1 s-1 for L-arabinose (mutant enzyme D118V, at pH 7.5 and 70°C) [Lee 2014]; 0.35 mM-1 s-1 for L-arabinose (mutant enzyme N460L, at pH 7.5 and 70°C) [Lee 2014]; 0.58 mM-1 s-1 for L-arabinose (wild type enzyme, at pH 7.5 and 70°C) [Lee 2014]
Specific activity in Geobacillus stearothermophilus: 9 µmol/min/mg (with D-galactose as substrate) [Lee 2005b]; 36.5 µmol/min/mg (with L-arabinose as substrate) [Lee 2005b]; 8.9 µmol/min/mg (with D-galactose as substrate) [Rhimi 2006]; 41.3 µmol/min/mg (with L-arabinose as substrate) [Rhimi 2006]; 185 µmol/min/mg (after purification with FPLC) [Rhimi 2006]; 2.3 µmol/min/mg (of the recombinant wild type enzyme after purification) [Kim 2006]; 18 µmol/min/mg (fucose as substrate, F279Q mutant) [Rhimi 2007]; 21 µmol/min/mg (D308A mutant) [Rhimi 2007]; 27 µmol/min/mg (E351A mutant) [Rhimi 2007]; 53 µmol/min/mg (F329A mutant) [Rhimi 2007]; 79 µmol/min/mg (H446A mutant) [Rhimi 2007]; 184 µmol/min/mg (wild type) [Rhimi 2007]; 0.004 µmol/min/mg (D228N mutant, D-galactose as substrate) [Oh 2006b]; 0.029 µmol/min/mg (R408V mutant, D-galactose as substrate) [Oh 2006b]; 0.043 µmol/min/mg (wild type, D-galactose as substrate) [Oh 2006b]; 0.05 µmol/min/mg (L408V mutant, D-galactose as substrate) [Oh 2006b]; 0.056 µmol/min/mg (D384G mutant, D-galactose as substrate) [Oh 2006b]; 0.06 µmol/min/mg (Q408V mutant, at pH 7.5, D-galactose as substrate) [Oh 2006b]; 0.06 µmol/min/mg (R408V mutant, at pH 7.5, D-galactose as substrate) [Oh 2006b]; 0.062 µmol/min/mg (Q408V mutant, D-galactose as substrate) [Oh 2006b]; 0.11 µmol/min/mg (T393S mutant, D-galactose as substrate) [Oh 2006b]; 0.26 µmol/min/mg (N428K mutant, D-galactose as substrate) [Oh 2006b]; 0.27 µmol/min/mg (V322M mutant, D-galactose as substrate) [Oh 2006b]; 0.37 µmol/min/mg (G408V mutant, D-galactose as substrate) [Oh 2006b]; 0.37 µmol/min/mg (Q475N mutant, D-galactose as substrate) [Oh 2006b]; 0.38 µmol/min/mg (R475N mutant, D-galactose as substrate) [Oh 2006b]; 0.39 µmol/min/mg (K475N mutant found in GSAI152, D-galactose as substrate) [Oh 2006b]; 0.39 µmol/min/mg (K475N mutant, D-galactose as substrate) [Oh 2006b]; 0.48 µmol/min/mg (A408V mutant, D-galactose as substrate) [Oh 2006b]; 0.48 µmol/min/mg (A475N mutant found in GSAI153, D-galactose as substrate) [Oh 2006b]; 0.49 µmol/min/mg (GSAI1 152, D-galactose as substrate) [Oh 2006b]; 0.59 µmol/min/mg (A408V/K475N mutant found in GSAI152 or GASI 153w D-galactose as substrate) [Oh 2006b]; 0.74 µmol/min/mg (GSAI1 153, D-galactose as substrate) [Oh 2006b]; D-galactose bioconversion rates in% at different pH values at 65°C and 70°C with wild-type and mutant enzymes, overview [Rhimi 2009]; 69 µmol/min/mg (purified recombinant enzyme expressed in Bacillus subtilis, D-galactose isomerization) [Cheon 2009]
Specific activity in Geobacillus stearothermophilus: 97 µmol/min/mg (purified recombinant enzyme expressed in Bacillus subtilis, L-arabinose isomerization) [Cheon 2009]; 0.9 µmol/min/mg (purified enzyme, in the absence of Mn2+, at pH 7.5 and 60°C) [Hong 2011]; 6.9 µmol/min/mg (purified enzyme, in the presence of 1 mM Mn2+, at pH 7.5 and 60°C) [Hong 2011]
Variants in Geobacillus stearothermophilus: five point mutations increase the activity 11fold in the first round of evolution, and three point mutations in the second round of evolution increase the activity 5fold beyond the activity from the first round [Kim 2004]; M322V/S393T/V408A (error prone PCR mutagenesis using gali 152 as template, gali 153 with changes in 3 amino acids revealed a higher activity than gali 152) [Kim 2006]; D308A (site directed mutagenesis) [Rhimi 2007]; E306A (site directed mutagenesis, no activity) [Rhimi 2007]; E331A (site directed mutagenesis, no activity) [Rhimi 2007]; E351A (site directed mutagenesis) [Rhimi 2007]; F279Q (site directed mutagenesis) [Rhimi 2007]; F329A (site directed mutagenesis) [Rhimi 2007]; H348A (site directed mutagenesis, no activity) [Rhimi 2007]; H446A (site directed mutagenesis) [Rhimi 2007]; H447A (site directed mutagenesis, no activity) [Rhimi 2007]; A408V (site directed mutagenesis) [Oh 2006b]; A408V/K475N (site directed mutagenesis) [Oh 2006b]; A475N (site directed mutagenesis) [Oh 2006b]; D228N (site directed mutagenesis) [Oh 2006b]; D228N/D384G/T393S/N428K/K475N (site directed mutagenesis, GSAI 152) [Oh 2006b]; D384G (site directed mutagenesis) [Oh 2006b]; G408V (site directed mutagenesis) [Oh 2006b]; K475N (site directed mutagenesis) [Oh 2006b]; L408V (site directed mutagenesis) [Oh 2006b]; N428K (site directed mutagenesis) [Oh 2006b]; Q408V (site directed mutagenesis) [Oh 2006b]; Q475N (site directed mutagenesis) [Oh 2006b]; R408V (site directed mutagenesis) [Oh 2006b]; R475N (site directed mutagenesis) [Oh 2006b]; T393S (site directed mutagenesis) [Oh 2006b]; V322M (site directed mutagenesis) [Oh 2006b]; V322M/T393S/A408V (site directed mutagenesis, GSAI 153) [Oh 2006b]; construction of three Bacillus stearothermophilus US100 L-arabinose isomerase mutants with increased activity for D-galactose and increased D-tagatose production [Rhimi 2009]; N175H (site-directed mutagenesis, the N175H mutant has a broad optimal temperature range from 50 to 65°C) [Rhimi 2009]; Q268K (site-directed mutagenesis, the mutant enzyme shows increased acidotolerance and is more stable at acidic pH than the wild-type enzyme) [Rhimi 2009]; Q268K/N175H (site-directed mutagenesis, the Q268K mutant is more acidotolerant, the N175H mutant has a broad optimal temperature range from 50 to 65°C) [Rhimi 2009]; evaluation and optimization of Escherichia coli and Bacilus subtilis expression systems for toxic byproducts in L-ribulose and/or D-tagatose production by the recombinant engineered enzyme [Cheon 2009]
Variants in Geobacillus stearothermophilus: H175N (the mutant exhibits faster D-galactose bioconversion compared to the wild type enzyme) [Rhimi 2011]; Q268K (the mutant shows a pH optimum of 6.0-6.5 and a higher stability at acidic pH compared to the wild type enzyme, the mutant exhibits faster D-galactose bioconversion compared to the wild type enzyme) [Rhimi 2011]; Q268K/H175N (the mutant exhibits faster D-galactose bioconversion compared to the wild type enzyme) [Rhimi 2011]; D118V (the mutant shows 42% of wild type activity) [Lee 2014]; D195V (the mutant shows 29% of wild type activity) [Lee 2014]; D309V (the mutant shows 78% of wild type activity) [Lee 2014]; D333V (the mutant shows 40% of wild type activity) [Lee 2014]; E133L (the mutant shows 65% of wild type activity) [Lee 2014]; E233L (the mutant shows wild type activity) [Lee 2014]; E261L (the mutant shows 29% of wild type activity) [Lee 2014]; E332L (the mutant shows 67% of wild type activity) [Lee 2014]; K196F (the mutant shows 56% of wild type activity) [Lee 2014]; N406L (the mutant shows 57% of wild type activity) [Lee 2014]
Subunits in Geobacillus stearothermophilus: tetramer (4 * 57000, SDS-PAGE, gel filtration) [Lee 2005b]; tetramer [Rhimi 2006]; tetramer (alpha4, 4 * 56000, SDS-PAGE, native gel electrophoresis) [Rhimi 2006]; x * 56000, SDS-PAGE [Cheon 2009]; x * 56000, enzyme with C-terminal His-tag, SDS-PAGE [Cheng 2010b]; homohexamer [Lee 2014]; x * 57000, SDS-PAGE [Hong 2011]
Molecular weight in Geobacillus stearothermophilus: 56090 Da (monomer, calculated from amino acid sequence) [Lee 2005b]; 57000 Da (monomer, SDS-PAGE) [Lee 2005b]; 112000 Da (native gradient gel electrophoresis, weak band (dimer)) [Lee 2005b]; 224000 Da (native gradient gel electrophoresis) [Lee 2005b]; 225000 Da (gel filtration) [Lee 2005b]; 56000 Da (calculated) [Rhimi 2006]; 56000 Da (monomer, SDS-PAGE) [Rhimi 2006]; 56160 Da (monomer, calculated from amino acid sequence) [Rhimi 2006]; 225000 Da (native gel electrophoresis) [Rhimi 2006]; 225000 Da (tetramer, SDS-PAGE) [Rhimi 2006]; 56000 Da (SDS-PAGE) [Kim 2006, Rhimi 2007]; 56000 Da (x * 56000, SDS-PAGE) [Cheon 2009]; 56000 Da (x * 56000, enzyme with C-terminal His-tag, SDS-PAGE) [Cheng 2010b]; 57000 Da (x * 57000, SDS-PAGE) [Hong 2011]
pH optimum in Geobacillus stearothermophilus: 7.5-8.5 [Kim 2004]; 7-7.5 [Lee 2005b]; 7.5 [Rhimi 2006, Cheng 2010b]; 7 (immobilized cells) [Jung 2005]; 7.5 (free cells) [Jung 2005]; 8 (wild type and mutated enzyme) [Kim 2006]; 7.5 (Q408V mutant enzyme with higher isomerization activites than the wild type enzyme) [Oh 2006b]; 7.5 (R408V mutant enzyme with higher isomerization activites than the wild type enzyme) [Oh 2006b]; 8.5 (wild type enzyme) [Oh 2006b]; 6-7 (mutant Q268K/N175H, stable without addition of metal ions) [Rhimi 2009]; 8 (recombinant enzyme expressed in Escherichia coli or Bacillus subtilis, D-galactose isomerization and L-arabinose isomerization) [Cheon 2009]; 7.5-8 [Rhimi 2011]
pH range in Geobacillus stearothermophilus: 5.5-9 [Lee 2005b]; 7-9 [Rhimi 2006]; 6.5-8.5 [Kim 2006]; 5-9 [Rhimi 2009]; 7-9 (recombinant enzyme expressed in Bacillus subtilis) [Cheon 2009]; 5-8.5 (the enzyme exhibits 82% and 65% of its maximum activity at pH 6.0 and 5.0 respectively and maintains more than 80% activity at pH values ranging from 6.0 to 8.5) [Cheng 2010b]
Temperature optimum in Geobacillus stearothermophilus: 70 °C [Lee 2005b, Hong 2011]; 70 °C (for conversion of D-galactose) [Rhimi 2006]; 80 °C [Rhimi 2006, Rhimi 2011]; 80 °C (for conversion of L-arabinose) [Rhimi 2006]; 65 °C (free cells) [Jung 2005]; 70 °C (immobilized cells) [Jung 2005]; 60 °C (wild type enzyme) [Kim 2006]; 65 °C (mutated enzyme gali 153) [Kim 2006]; 50-65 °C (mutant Q268K/N175H, stable without addition of metal ions) [Rhimi 2009]; 60 °C (recombinant enzyme expressed in Escherichia coli or Bacillus subtilis, D-galactose isomerization and L-arabinose isomerization) [Cheon 2009]; 65 °C [Cheng 2010b]
Temperature range in Geobacillus stearothermophilus: 60-90 °C [Rhimi 2006]; 55-75 °C [Kim 2006]; 30-90 °C [Rhimi 2009]; 40-80 °C (recombinant enzyme expressed in Bacillus subtilis) [Cheon 2009]; 45-70 °C [Cheng 2010b]
pI in Geobacillus stearothermophilus: 5.6 [Lee 2005b]
pH stability in Geobacillus stearothermophilus: 5 (half life for tagatose production in free cells: 1.0 h) [Jung 2005]; 6 (half life for tagatose production in free cells: 2.7 h, in immobilized cells: 71.4 h) [Jung 2005]; 7 (half life for tagatose production in free cells: 3.0 h, in immobilized cells: 150 h) [Jung 2005]; 8 (half life for tagatose production in free cells: 2.8 h, in immobilized cells: 144 h) [Jung 2005]; 9 (half life for tagatose production in free cells: 1.3 h, in immobilized cells: 25.9 h) [Jung 2005]; 5 (65°C, wild-type enzyme: half-life 13 h, mutant Q268K: half-life 43 h, mutant N175H: half-life 13 h, mutant Q268K/N175H: half-life 43 h) [Rhimi 2009]; 7.5 (65°C, wild-type enzyme: half-life 69 h, mutant Q268K: half-life 65 h, mutant N175H: half-life 69 h, mutant Q268K/N175H: half-life 64 h) [Rhimi 2009]; 8.5 (65°C, wild-type enzyme: half-life 51 h, mutant Q268K: half-life 38 h, mutant N175H: half-life 50 h, mutant Q268K/N175H: half-life 37 h) [Rhimi 2009]
Thermal stability in Geobacillus stearothermophilus: EDTA-treated AI has a lower melting temperature (72°C) than the holoenzyme (78°C) [Lee 2005b]; 80 °C (half life: 52 min) [Lee 2005b]; thermostability is totally independent of metallic ions up to 65°C, above 65°C, thermostability is improved in the presence of only 0.2 mM Co2+ and 1 mM Mn2+ [Rhimi 2006]; 50-65 °C (100% activity in absence of metallic ions during 12 h) [Rhimi 2006]; 65 °C (until 65°C independent from metallic ions, above 65°C stability is improved in presence of 0.2 mM Co2+ and 1 mM Mn2+) [Rhimi 2006]; 70-80 °C (decrease in activity in absence of metallic ions) [Rhimi 2006]; 50 °C (half life for tagatose production in free cells: 8.7 h, in immobilized cells: 632 h) [Jung 2005]; 60 °C (half life for tagatose production in free cells: 2.8 h, in immobilized cells: 144 h) [Jung 2005]; 65 °C (half life for tagatose production in free cells: 1.4 h, in immobilized cells: 26.0 h) [Jung 2005]; 70 °C (half life for tagatose production in free cells: 0.6 h, in immobilized cells: 12.5 h) [Jung 2005]; 80 °C (half life for tagatose production in free cells: 0.25 h, in immobilized cells: 7.0 h) [Jung 2005]; 65 °C (pH 7.5, wild-type enzyme: half-life 70 h, mutant Q268K: half-life 69 h, mutant N175H: half-life 70 h, mutant Q268K/N175H: half-life 71 h) [Rhimi 2009]; 70 °C (pH 7.5, wild-type enzyme: half-life 1.8 h, mutant Q268K: half-life 1.6 h, mutant N175H: half-life 0.7 h, mutant Q268K/N175H: half-life 0.6 h) [Rhimi 2009]; 75 °C (pH 7.5, wild-type enzyme: half-life 1.0 h, mutant Q268K: half-life 0.9 h, mutant N175H: half-life 0.4 h, mutant Q268K/N175H: half-life 0.4 h) [Rhimi 2009]; 80 °C (pH 7.5, wild-type enzyme: half-life 0.2 h, mutant Q268K: half-life 0.2 h, mutants N175H and Q268K/N175H are inactivated) [Rhimi 2009]
Storage in Geobacillus stearothermophilus: -20°C in 15% gylcerol [Rhimi 2006]
Cloning in Geobacillus stearothermophilus: expression in Escherichia coli [Lee 2005b, Rhimi 2006, Jung 2005, Rhimi 2007, Oh 2006b]; expression in Escherichia coli of wild type and gali 153 mutant enzyme [Kim 2006]; expression of wild-type and mutant enzymes in Escherichia coli strain HB101 [Rhimi 2009]; gene araA, subcloning in Escherichia coli strain DH5alpha, expression in Bacillus subtilis strain 168, ATCC 27370, and secretion at large quantities to the medium [Cheon 2009]; expressed in Escherichia coli, Lactobacillus delbrueckii subsp. bulgaricus and Streptococcus thermophilus [Rhimi 2011]; expressed in Escherichia coli BL21(DE3) cells [Cheng 2010b, Lee 2014, Hong 2011]
Purification in Geobacillus stearothermophilus: recombinant enzyme, to homogeneity [Lee 2005b]; of the recombinant protein [Rhimi 2006]; partially [Jung 2005]; of the recombinant wild type and mutant enzymes [Kim 2006, Oh 2006b]; of the recombinant mutant proteins [Rhimi 2007]; recombinant enzyme 18fold from Bacillus subtilis [Cheon 2009]; MonoQ column chromatography [Rhimi 2011]; Ni-Sepharose column chromatography, gel filtration [Cheng 2010b]; His-bind resin column chromatography, and Superdex 200 gel filtration [Lee 2014]; Hiprep 16/10 Q-XL column chromatography, phenyl-Sepharose column chromatography, Mono Q HR 5/5 column chromatography, and Superdex 200 gel filtration [Hong 2011]
Application in Geobacillus stearothermophilus: additionally, D-tagatose can potentially be used as a prescription drug additive to mask unpleasant tastes, and as a sweetener in toothpaste, mouthwash, and cosmetics such as flavoured lipstick [Kim 2004]; nutrition (there has been industrial interest in the end product D-tagatose as a low-calorie sugar-substituting sweetener) [Kim 2004]; food industry (production of D-tagatose) [Rhimi 2006, Rhimi 2007]; nutrition (the product D-tagatose is used as a low-calorie bulk sweetener) [Jung 2005]; food industry (production of D-tagatose as a low-calorie sugar-substituting sweetener, the D-tagatose yield from the mutated enzyme is higher than from the wild type) [Kim 2006]; food industry (production of D-tagatose as a low-calorie sugar-substituting sweetener lower pH is preferable for industrial production) [Oh 2006b]; synthesis (engineered enzyme mutants are useful for production of D-tagatose) [Rhimi 2009]; synthesis (the enzyme is useful in production of low-calorie sweetener D-tagatose. Tagatose also may potentially be useful as a prescription drug additive, to mask unpleasant tastes, and as a sweetener in toothpaste, mouthwash, and cosmetics such as flavored lipstick) [Cheon 2009]; food industry (hyperthermophilic L-arabinose isomerase is useful in the commercial production of D-tagatose as a low-calorie bulk sweetener) [Hong 2011]
Names used in Geobacillus stearothermophilus: AI [Kim 2004, Lee 2005b]; L-arabinose isomerase [Kim 2004, Lee 2005b, Rhimi 2006, Kim 2006, Rhimi 2007, Oh 2006b]; D-galactose isomerase [Rhimi 2006, Kim 2006, Rhimi 2007, Oh 2006b]; L-AI US100 [Rhimi 2006, Rhimi 2007]; L-arabinose aldose-ketose-isomerase [Rhimi 2006, Kim 2006, Rhimi 2007, Oh 2006b]; L-arabinose isomerase (mutant Gali 152) [Jung 2005]; gali 152 (mutated L-arabinose isomerase from pL152 gene) [Kim 2006]; gali 153 (mutated L-arabinose isomerase from pL153 gene) [Kim 2006]; pL 151 [Kim 2006]; pL 152 [Kim 2006]; pL 153 [Kim 2006]; pL151 [Kim 2006]; GSAI (Geobacillus stearothermophilus L-arabinose isomease) [Oh 2006b]; GSAI 152 (five mutations) [Oh 2006b]; GSAI 153 (three mutations) [Oh 2006b]; L-AI [Rhimi 2011, Cheng 2010b]

Protein in Geobacillus thermodenitrificans: Q6W9D4 [Kim 2005, Oh 2006a, Kim 2014b]; studied in [Baek 2004, Yeom 2008, Yeom 2009, Kim 2014a]
Natural substrates and products in Geobacillus thermodenitrificans: D-galactose -> D-tagatose [Kim 2005, Baek 2004]; L-arabinose -> L-ribulose [Yeom 2009]; L-arabinose -> L-ribulose (product: 33% conversion yield within 720 h at pH 7.5 and 60°C) [Kim 2014a]
Substrates and products in Geobacillus thermodenitrificans: D-allose -> D-psicose (16%, relative activity compared to activity with D-galactose) [Kim 2005]; D-Fucose -> ? (9.3%, relative activity compared to activity with D-galactose) [Kim 2005]; D-galactose -> D-tagatose (100% activity) [Kim 2005]; D-gulose -> D-sorbose (1.3%, relative activity compared to activity with D-galactose) [Kim 2005]; D-ribulose -> ? (12%, relative activity compared to activity with D-galactose) [Kim 2005]; D-Xylose -> D-Xylulose (7.0%, relative activity compared to activity with D-galactose) [Kim 2005]; L-arabinose -> L-ribulose (1482%, relative activity compared to activity with D-galactose) [Kim 2005]; D-galactose -> D-tagatose [Oh 2006a, Kim 2014b]; L-arabinose -> L-ribulose [Oh 2006a, Kim 2014b]; L-arabinose -> L-ribulose (equilibrium ratio of L-arabinose to L-ribulose is 88.8:11.2 at 25°C, 80.0:19.0 at 55°C, and 78.0:22.0 at 75°C) [Yeom 2008]
Metals and ions in Geobacillus thermodenitrificans: Ba2+ (inhibits galactose isomerization, remaining activity 94%) [Kim 2005]; Ca2+ (enhances galactose isomerization by 12%) [Kim 2005]; Co2+ (enhances galactose isomerization by 11%, maximum activity occurs at 3 mM Mn2+) [Kim 2005]; Cu2+ (inhibits galactose isomerization remaining activity 42%) [Kim 2005]; Fe2+ (inhibits galactose isomerization remaining activity 98%) [Kim 2005]; Mg2+ (enhances galactose isomerization by 9%) [Kim 2005]; Mn2+ (required to achieve maximum activity, competitive activator, increases thermal stability of AI, enhances galactose isomerization by 34%, maximum activity occurs at 5 mM Mn2+) [Kim 2005]; the enzyme has no activity in the absence of metal ions [Kim 2005]; Ca2+ (the most effective enzyme activator with the reaction rate by 150%) [Baek 2004]; Co2+ [Yeom 2009]
Activators (+) in Geobacillus thermodenitrificans: iso-inositol (enhances activity to 108%) [Kim 2005]; mannitol (enhances activity to 105%) [Kim 2005]
Inhibitors (-) in Geobacillus thermodenitrificans: Dulcitol (remaining activity 72.9%) [Kim 2005]; erythritol (remaining activity 50.0%) [Kim 2005]; L-arabitol (remaining activity 11.2%) [Kim 2005]; ribitol (strongest competitive inhibitor, no detectable activity left) [Kim 2005]; xylitol (remaining activity 50.0%) [Kim 2005]
Ki in Geobacillus thermodenitrificans: 5.5 mM for ribitol [Kim 2005]; 36 mM for L-arabitol [Kim 2005]
KM in Geobacillus thermodenitrificans: 142 mM for L-arabinose [Kim 2005]; 227 mM for D-galactose (in the presence of 10 mM Mn2+, enzyme treated with EDTA) [Kim 2005]; 408 mM for D-galactose [Kim 2005]; 2564 mM for D-galactose (in the presence of 1 mM Mn2+, enzyme treated with EDTA) [Kim 2005]; 15 mM for L-arabinose (M322V mutant) [Oh 2006a]; 36 mM for L-arabinose (W164G mutant) [Oh 2006a]; 36 mM for L-arabinose (Y164G mutant) [Oh 2006a]; 45 mM for D-galactose (N475K mutant) [Oh 2006a]; 51 mM for L-arabinose (C450S mutant) [Oh 2006a]; 56 mM for L-arabinose (K320R mutant) [Oh 2006a]; 58 mM for L-arabinose (K320R/N475K mutant) [Oh 2006a]; 59 mM for L-arabinose (K428N mutant) [Oh 2006a]; 66 mM for L-arabinose (V408A /N475K mutant) [Oh 2006a]; 67 mM for D-galactose (C450S mutant) [Oh 2006a]; 69 mM for L-arabinose (N475K mutant) [Oh 2006a]; 71 mM for L-arabinose (C450S /N475K mutant) [Oh 2006a]; 75 mM for D-galactose (C450S /N475K mutant) [Oh 2006a]; 76 mM for L-arabinose (V408A mutant) [Oh 2006a]; 82 mM for L-arabinose (N475R mutant) [Oh 2006a]; 90 mM for D-galactose (K428N mutant) [Oh 2006a]; 90 mM for L-arabinose (Y164H mutant) [Oh 2006a]; 94 mM for L-arabinose (N475Q mutant) [Oh 2006a]; 97 mM for L-arabinose (wild type) [Oh 2006a]; 97 mM for D-galactose (V408A mutant) [Oh 2006a]; 97 mM for L-arabinose (Y164F mutant) [Oh 2006a]; 101 mM for D-galactose (Y164F mutant) [Oh 2006a]; 103 mM for D-galactose (K320R/N475K mutant) [Oh 2006a]; 105 mM for D-galactose (N475Q mutant) [Oh 2006a]; 123 mM for L-arabinose (N228D mutant) [Oh 2006a]; 130 mM for D-galactose (Y164H mutant) [Oh 2006a]; 144 mM for D-galactose (wild type) [Oh 2006a]; 148 mM for D-galactose (K320R mutant) [Oh 2006a]; 149 mM for D-galactose (K428N /N475K mutant) [Oh 2006a]; 161 mM for D-galactose (N228D mutant) [Oh 2006a]; 163 mM for L-arabinose (G384D mutant) [Oh 2006a]; 168 mM for L-arabinose (K428N /N475K mutant) [Oh 2006a]; 173 mM for D-galactose (N475R mutant) [Oh 2006a]; 188 mM for L-arabinose (S393T mutant) [Oh 2006a]; 201 mM for D-galactose (S393T mutant) [Oh 2006a]; 257 mM for D-galactose (V408A /N475K mutant) [Oh 2006a]; 280 mM for D-galactose (M322V mutant) [Oh 2006a]; 713 mM for D-galactose (G384D mutant) [Oh 2006a]; 1105 mM for D-galactose (W164G mutant) [Oh 2006a]; 1105 mM for D-galactose (Y164G mutant) [Oh 2006a]; 1.328 mM for D-galactose (mutant F280N/C450S/N475K, pH 8, 55°C) [Kim 2014b]; 106 mM for L-arabinose (mutant C450S/N475K, pH 8, 55°C) [Kim 2014b]; 334 mM for L-arabinose (mutant F280N/C450S/N475K, pH 8, 55°C) [Kim 2014b]
KM in Geobacillus thermodenitrificans: 339 mM for D-galactose (mutant C450S/N475K, pH 8, 55°C) [Kim 2014b]
kcat in Geobacillus thermodenitrificans: 3.4 s-1 for D-galactose [Kim 2005]; 113.6 s-1 for L-arabinose [Kim 2005]; 12.8 s-1 for L-arabinose (mutant F280N/C450S/N475K, pH 8, 55°C) [Kim 2014b]; 17.4 s-1 for D-galactose (mutant C450S/N475K, pH 8, 55°C) [Kim 2014b]; 104.1 s-1 for D-galactose (mutant F280N/C450S/N475K, pH 8, 55°C) [Kim 2014b]; 240.6 s-1 for L-arabinose (mutant C450S/N475K, pH 8, 55°C) [Kim 2014b]
kcat/KM in Geobacillus thermodenitrificans: 0.04 mM-1 s-1 for L-arabinose (mutant F280N/C450S/N475K, pH 8, 55°C) [Kim 2014b]; 0.05 mM-1 s-1 for D-galactose (mutant C450S/N475K, pH 8, 55°C) [Kim 2014b]; 0.08 mM-1 s-1 for D-galactose (mutant F280N/C450S/N475K, pH 8, 55°C) [Kim 2014b]; 2.27 mM-1 s-1 for L-arabinose (mutant C450S/N475K, pH 8, 55°C) [Kim 2014b]
Specific activity in Geobacillus thermodenitrificans: 0.056 µmol/min/mg (crude extract) [Kim 2005]; 0.122 µmol/min/mg (after ammonium sulfate precipitation) [Kim 2005]; 0.163 µmol/min/mg (after heat treatment) [Kim 2005]; 1 µmol/min/mg (after Hi-trap Q ion exchange chromatography) [Kim 2005]; 1.72 µmol/min/mg (after Biogel hydroxyapatite ion exchange chromatography) [Kim 2005]; 2.1 µmol/min/mg (purified recombinant enzyme ion exchange chromatography) [Kim 2005]; activity is growth associated [Baek 2004]; 0.14 µmol/min/mg (wild type, D-galactose as substrate) [Oh 2006a]; 4.82 µmol/min/mg (wild type, L-arabinose as substrate) [Oh 2006a]

References:
[Kim 2004] Kim, P. Current studies on biological tagatose production using L-arabinose isomerase: a review and future perspective (2004), Appl. Microbiol. Biotechnol., 65, 243-249.
[Lee 2005b] Lee, D.W.; Choe, E.A.; Kim, S.B.; Eom, S.H.; Hong, Y.H.; Lee, S.J.; Lee, H.S.; Lee, D.Y.; Pyun, Y.R. Distinct metal dependence for catalytic and structural functions in the L-arabinose isomerases from the mesophilic Bacillus halodurans and the thermophilic Geobacillus stearothermophilus (2005), Arch. Biochem. Biophys., 434, 333-343.
[Rhimi 2006] Rhimi, M.; Bejar, S. Cloning, purification and biochemical characterization of metallic-ions independent and thermoactive l-arabinose isomerase from the Bacillus stearothermophilus US100 strain (2006), Biochim. Biophys. Acta, 1760, 191-199.
[Jung 2005] Jung, E.S.; Kim, H.J.; Oh, D.K. Tagatose production by immobilized recombinant Escherichia coli cells containing Geobacillus stearothermophilus l-arabinose isomerase mutant in a packed-bed bioreactor (2005), Biotechnol. Prog., 21, 1335-1340.
[Kim 2005] Kim, H.J.; Oh, D.K. Purification and characterization of an L-arabinose isomerase from an isolated strain of Geobacillus thermodenitrificans producing D-tagatose (2005), J. Biotechnol., 120, 162-173.
[Baek 2004] Baek, D.H.; Lee, Y.; Sin, H.S.; Oh, D.K. A new thermophile strain of Geobacillus thermodenitrificans having L-arabinose isomerase activity for tagatose production (2004), J. Microbiol. Biotechnol., 14, 312-316.
[Oh 2006a] Oh, H.J.; Kim, H.J.; Oh, D.K. Increase in D-tagatose production rate by site-directed mutagenesis of L-arabinose isomerase from Geobacillus thermodenitrificans (2006), Biotechnol. Lett., 28, 145-149.
[Kim 2006] Kim, H.J.; Kim, J.H.; Oh, H.J.; Oh, D.K. Characterization of a mutated Geobacillus stearothermophilus L-arabinose isomerase that increases the production rate of D-tagatose (2006), J. Appl. Microbiol., 101, 213-221.
[Rhimi 2007] Rhimi, M.; Juy, M.; Aghajari, N.; Haser, R.; Bejar, S. Probing the essential catalytic residues and substrate affinity in the thermoactive Bacillus stearothermophilus US100 L-arabinose isomerase by site-directed mutagenesis (2007), J. Bacteriol., 189, 3556-3563.
[Oh 2006b] Oh, D.K.; Oh, H.J.; Kim, H.J.; Cheon, J.; Kim, P. Modification of optimal pH in L-arabinose isomerase from Geobacillus stearothermophilus for D-galactose isomerization (2006), J. Mol. Catal. B, 43, 108-112.
[Yeom 2008] Yeom, S.J.; Ji, J.H.; Yoon, R.Y.; Oh, D.K. L-Ribulose production from L-arabinose by an L-arabinose isomerase mutant from Geobacillus thermodenitrificans (2008), Biotechnol. Lett., 30, 1789-1793.
[Yeom 2009] Yeom, S.J.; Kim, N.H.; Park, C.S.; Oh, D.K. L-ribose production from L-arabinose by using purified L-arabinose isomerase and mannose-6-phosphate isomerase from Geobacillus thermodenitrificans (2009), Appl. Environ. Microbiol., 75, 6941-6943.
[Rhimi 2009] Rhimi, M.; Aghajari, N.; Juy, M.; Chouayekh, H.; Maguin, E.; Haser, R.; Bejar, S. Rational design of Bacillus stearothermophilus US100 L-arabinose isomerase: potential applications for D-tagatose production (2009), Biochimie, 91, 650-653.
[Cheon 2009] Cheon, J.; Kim, S.; Park, S.; Han, J.; Kim, P. Characterization of L-arabinose isomerase in Bacillus subtilis, a GRAS host, for the production of edible tagatose (2009), Food Biotechnol., 23, 8-16.
[Rhimi 2011] Rhimi, M.; Chouayekh, H.; Gouillouard, I.; Maguin, E.; Bejar, S. Production of D-tagatose, a low caloric sweetener during milk fermentation using L-arabinose isomerase (2011), Biores. Technol., 102, 3309-3315.
[Cheng 2010b] Cheng, L.; Mu, W.; Jiang, B. Thermostable L-arabinose isomerase from Bacillus stearothermophilus IAM 11001 for D-tagatose production: gene cloning, purification and characterisation (2010), J. Sci. Food Agric., 90, 1327-1333.
[Kim 2014a] Kim, K.R.; Seo, E.S.; Oh, D.K. L-ribose production from L-arabinose by immobilized recombinant Escherichia coli co-expressing the L-arabinose isomerase and mannose-6-phosphate isomerase genes from Geobacillus thermodenitrificans (2014), Appl. Biochem. Biotechnol., 172, 275-288.
[Lee 2014] Lee, Y.J.; Lee, S.J.; Kim, S.B.; Lee, S.J.; Lee, S.H.; Lee, D.W. Structural insights into conserved L-arabinose metabolic enzymes reveal the substrate binding site of a thermophilic L-arabinose isomerase (2014), FEBS Lett., 588, 1064-1070.
[Hong 2011] Hong, Y.H.; Lee, D.W.; Pyun, Y.R.; Lee, S.H. Creation of metal-independent hyperthermophilic L-arabinose isomerase by homologous recombination (2011), J. Agric. Food Chem., 59, 12939-12947.
[Kim 2014b] Kim, B.J.; Hong, S.H.; Shin, K.C.; Jo, Y.S.; Oh, D.K. Characterization of a F280N variant of L-arabinose isomerase from Geobacillus thermodenitrificans identified as a D-galactose isomerase (2014), Appl. Microbiol. Biotechnol., 98, 9271-9281 .